Text mining of the figure suggests these Homo sapiens genes: TRPM7, FADD, RIPK3, RIPK1, BID, MLKL, PDK1, BAX, ATG14

Caption: Neuroprotection targeting to signal transduction of apoptosis, necroptosis, and autophagy in ischemic stroke. (A) Bcl-2 activators inhibit the intrinsic pathway of apoptosis. In multiple forms of cellular stress, proapoptotic BCL-2 family members Bax and Bak translocate to the mitochondria, then mediate the release of cytochrome c in the cytosol and trigger the apoptosome assembly (Apaf-1 and caspase-9) and subsequent activation of caspase-3 and cell death. The extrinsic cell death pathway is that death receptors (CD95, TRAIL-R1/2, and TNF-R1) mediate and recruit adapter proteins FADD and bind to the death effector domain-containing caspase-8 or -10. The activation of caspase-8 mediates cleavage of Bid to tBid or directly activates caspase-3, the executioner enzymes of apoptosis. (B) Necroptosis signaling pathway in cerebral ischemic stroke. Under conditions of ATP depletion, inhibition of caspase-8 leads to the formation of a necrosome, including RIPK1, RIPK3, and MLKL, which initiates a downstream signal cascade of necroptosis. (C) The process of autophagy in cerebral ischemic stroke. Energy stress rapidly activates the AMPK pathway, inhibits the mTORC1 and VPS34 complex, and finally activates autophagy. In contrast, growth factor signals activate the AKT pathway and mTORC1 through PI3K and then also mTROC1 and inhibit autophagy. At the early stage of cerebral ischemic stroke, oxidative and ER stresses may induce autophagy, preventing necrosis through catabolic energy production and aborting apoptosis via eliminating damaged mitochondria. However, at the late stage of cerebral ischemic stroke, a high level of “autophagic stress” leads to massive lysosomal activation and ultimately, cell demise. Depending on the interplays between necrosis, apoptosis, and autophagy, neurons may exhibit mixed features of cell death in ischemic stroke.
Paper: Neuroprotective Strategies for Stroke by Natural Products: Advances and Perspectives. Aifen Liu, et al. Curr Neuropharmacol. 2023 Sep 1;21(11):NA. PMC10556387, F2
Pathway figure: Neuroprotection targeting to signal transduction of apoptosis, necroptosis, and autophagy in ischemic stroke
